A biochemical reaction

Equation:
5-Nitrosalicylate + Oxygen <=> 4-Nitro-6-oxohepta-2,4-dienedioate

Compounds:
  Oxygen (C00007, O2)
  5-Nitrosalicylate (C19789, C7H5NO5)
  4-Nitro-6-oxohepta-2,4-dienedioate (C20367, C7H5NO7)

Substrate-product pairs:
  5-Nitrosalicylate / 4-Nitro-6-oxohepta-2,4-dienedioate (RC02096)

Name of this reaction: 5-nitrosalicylate:oxygen 1,2-oxidoreductase (decyclizing)
KEGG reaction R10110

Enzymes:
  5-nitrosalicylate dioxygenase (EC 1.13.11.64)

Comment:
  first step of two-step reaction (see R10109, R10110+R10111)

Cross-references:
  RHEA: 34234
